One subsystem of OptFlux repository model iOD907, a genome-scale metabolic model of Kluyveromyces lactis NRRL Y-1140: 6 reactions and 2 genes.

reaction | equation | compartment | EC | gene rule | PMID
R07890 C3 (3-Hydroxy-OPC8-CoA+NAD+<=>3-Oxo-OPC8-CoA+NADH+H+) | C00003 NAD+ + C16329 3-Hydroxy-OPC8-CoA <=> C00004 NADH + C16330 3-Oxo-OPC8-CoA + C00080 H+ | cytoplasmic | 1.1.1.211, 1.1.1.35 | FOX2_KLULA_KLLA0E13817g or IFA38_KLLA0B09812g | -
R07894 C3 (3-Hydroxy-OPC6-CoA+NAD+<=>3-Oxo-OPC6-CoA+NADH+H+) | C00003 NAD+ + C16333 3-Hydroxy-OPC6-CoA <=> C00004 NADH + C00080 H+ + C16334 3-Oxo-OPC6-CoA | cytoplasmic | 1.1.1.211, 1.1.1.35 | FOX2_KLULA_KLLA0E13817g or IFA38_KLLA0B09812g | -
R07898 C3 (3-Hydroxy-OPC4-CoA+NAD+<=>3-Oxo-OPC4-CoA+NADH+H+) | C00003 NAD+ + C16337 3-Hydroxy-OPC4-CoA <=> C16338 3-Oxo-OPC4-CoA + C00004 NADH + C00080 H+ | cytoplasmic | 1.1.1.211, 1.1.1.35 | FOX2_KLULA_KLLA0E13817g or IFA38_KLLA0B09812g | -
R07893 C3 (3-Hydroxy-OPC6-CoA<=>trans-2-Enoyl-OPC6-CoA+H2O) | C16333 3-Hydroxy-OPC6-CoA <=> C00001 H2O + C16332 trans-2-Enoyl-OPC6-CoA | cytoplasmic | 4.2.1.17, 4.2.1.74 | FOX2_KLULA_KLLA0E13817g | -
R07897 C3 (3-Hydroxy-OPC4-CoA<=>trans-2-Enoyl-OPC4-CoA+H2O) | C16337 3-Hydroxy-OPC4-CoA <=> C00001 H2O + C16336 trans-2-Enoyl-OPC4-CoA | cytoplasmic | 4.2.1.17, 4.2.1.74 | FOX2_KLULA_KLLA0E13817g | -
R07889 C3 (3-Hydroxy-OPC8-CoA<=>trans-2-Enoyl-OPC8-CoA+H2O) | C16329 3-Hydroxy-OPC8-CoA <=> C16328 trans-2-Enoyl-OPC8-CoA + C00001 H2O | cytoplasmic | 4.2.1.17, 4.2.1.74 | FOX2_KLULA_KLLA0E13817g | -

Genes: FOX2_KLULA_KLLA0E13817g, IFA38_KLLA0B09812g

Subsystem: alpha-Linolenic acid metabolism